pyrimidine deoxyribonucleotides de novo biosynthesis I

Organisms with evidence: Thermotoga maritima, Saccharomyces cerevisiae, Homo sapiens, Escherichia coli, Chlamydia trachomatis, Pisum sativum, Arabidopsis thaliana
Source: PlantCyc 17.0

Reactions in order:
1. UDP + a reduced thioredoxin => dUDP + an oxidized thioredoxin + H2O (EC 1.17.4.1; UDPREDUCT-RXN)
   enzyme: ribonucleoside-diphosphate reductase [Arabidopsis thaliana], encoded by AT5G40942; evidence: PMID 16399800. Note: The cDNA encoding the small subunit (R2) of ribonucleotide reductase (RNR) has been identified and characterized in Arabiodpsis thaliana. The gene (At5g40942, RNR2B) belongs to a small gene family of three members which encode for the small subunit of RNR. Mutation in the RNR2B gene resulted in reduced deoxynucleoside triphosphate levels (dNTP's) and developmental defects but was not lethal which has been discussed as a consequence of the presence of two more redundant genes (RNR2A, TSO2) encoding for the small subunit or RNR.
   enzyme: UDP reductase [Arabidopsis thaliana], gene not recorded (protein ribonucleoside-pyrophosphate reductase); evidence: PMID 10542051, 17346262, 19492792, 16368684, 15158709, 7821432, 16399800. Note: General Background Ribonucleotide reductases (RNRs) catalyze the conversion of ribonucleotides to 2'-deoxyribonucleotides which are the precursors for DNA synthesis and repair. These enzymes are divided into three classes, I, II and III. Class I has been divided into classes Ia and Ib and recently class Ic was added (in ). All three classes share a conserved active site cysteine residue that is converted to a cysteinyl radical which abstracts a hydrogen atom form the ribose ring of the substrate. Classes I, II and III are distinguished by their metal and cofactor requirements and may vary in subunit composition, residues involved in catalysis, dependence on dioxygen, use of NDP and/or NTP substrates, electron source used as reductant, and number of allosteric sites. Class Ia enzymes are found in eukaryotes, eubacteria, bacteriophages and viruses (see the enzymes from humans, Arabidopsis thaliana and "E. coli). Class Ib enzymes are found in eubacteria (see ribonucleoside-diphosphate reductase 2 from E. coli). A class Ic enzyme has been identified in Chlamydia trachomatis. Class II enzymes have been found mostly in archaea and eubacteria (see the enzyme from Thermotoga maritima), although they were also reported from the eukaryotes Euglena gracilis and Dictyostelium discoideum. Class III (anaerobic, oxygen-sensitive) enzymes have been found in archaea, eubacteria and bacteriophages (see ribonucleoside-triphosphate reductase from E. coli). Reviewed in. About This Enzyme The class Ia ribonucleoside-diphosphate reductase (RDPR) from Arabidopsis thaliana catalyzes the conversion of all four ribonucleoside diphosphates to deoxyribonucleoside diphosphates. The active protein is a heterotetramer with an α2β2 structure. The large subunit is encoded by a single gene (AT2G21790) in the Arabidopsis genome, while the small subunit is encoded by three genes - AT3G23580, TSO2, and RNR2B. The cDNAs encoding both subunits of the Arabidopsis thaliana ribonucleotide reductase were isolated, and the proteins were recombinantly expressed in E. coli. The proteins formed an active holoenzyme and demonstrated ribonucleotide reductase activity [PMID 10542051]. The small subunit provides a dinuclear non-heme iron center and a stable tyrosyl radical while the large subunit provides the substrate-binding site, an activation site, and a specificity site. A mutation in the large subunit (clr8- crinkled leaves 8) causes chloroplast malformation and affects leaf development.
2. ATP + dUDP => ADP + dUTP (EC 2.7.4.6; DUDPKIN-RXN)
   enzyme: dUDP kinase [Arabidopsis thaliana], encoded by AT4G09320; evidence: PMID 15465053. Note: Nucleoside diphosphate kinase (NDPK) is a ubiquitous housekeeping enzyme that catalyzes the transfer of a γ-phosphoryl group from a nucleoside triphosphate (NTP) to a nucleoside diphosphate (NDP) via a transient phosphorylation of a conserved histidine residue. While all of the eukaryotic NDPKs are homohexamers, some of the prokaryotic enzymes are homotetramers. In plants, NDPKs are involved in responses to heat stress, UV-B light signaling, growth, reactive oxygen species signaling, and phytochrome signaling. Arabidopsis thaliana expresses four NDPKs, which have been named NDPK1, NDPK2, NDPK3 and NDPK4. The main difference among the different isoforms involves their regulation. For example. NDPK2 is activated by phytochromes, while NDPK1 is not. The NDPK1, NDPK2 and NDPK3 proteins were purified and crystalized, and the crystal structures were reported.
3. dUTP + H2O => H+ + dUMP + pyrophosphate (EC 3.6.1.23, 3.6.1.9; DUTP-PYROP-RXN)
   enzyme: dUTP diphosphatase [Arabidopsis thaliana], gene not recorded (protein deoxyuridine 5'-triphosphate nucleotidohydrolase); evidence: PMID 17565183. Note: Deoxyuridine 5'-triphosphate nucleotidohydrolase (dUTPase) catalyzes the Mg2+-dependent hydrolysis of dUTP to dUMP and diphosphate. The enzyme provides the dUMP substrate for thymidylate synthase enzymes and is essential to cell survival due to its role in reducing the effective ratio of dUTP to dTTP, thereby reducing the possibility of dUTP incorporation into DNA. The Arabidopsis thaliana DUT gene encoding dUTPase was cloned and expressed in Escherichia coli, and the recombinant protein was purified to homogeneity and crystalized at a resolution of 2.2 A.
4. a 5,10-methylenetetrahydrofolate + dUMP => dTMP + a 7,8-dihydrofolate (EC 2.1.1.45; THYMIDYLATESYN-RXN)
   enzyme: dihydrofolate reductase/thymidylate synthase [Pisum sativum], encoded by G-15526; evidence: PMID 8621617. Note: The bifunctional dihydrofolate reductase (DHFR)/thymidylate synthase (TS) was purified to apparent homogeneity from pea mitochondria, which appears to be the major subcellular location for this enzyme. The TS-catalyzed reaction produces dihydrofolate, which is the immediate substrate for the DHFR. The polypeptide consists of two domains, one harboring the DHFR activity and the other one containing the TS activity. The spatial distinction has been proved using DHFR and TS specific inhibitors which did not affect the complementary enzyme activity. The DHFR expressed almost the same activity for both mono- and pentaglutamylated substrates. In contrast, TS affinity improved significantly with the increasing number of glutamate residues attached to the substrate. The cDNA encoding the enzyme has been isolated and sequenced (see UniProt entry Q8L6F0).
   enzyme: dihydrofolate reductase/thymidylate synthase [Glycine max], encoded by DHFR-TS; evidence: PMID 7742362. Note: A cDNA clone was isolated from tissues of Glycine max. The cDNA was recombinantly expressed in E.coli, and the encoded protein has 530 amino acids. The protein has two domains, one is 30% identical to the human dihydrofolate reductase, the second domain is 60% identical to the eukaryotic thymidylate synthase. The soybean protein exists as a bifunctional enzyme.
5. ATP + dTMP => ADP + dTDP (EC 2.7.4.12, 2.7.4.13, 2.7.4.9; DTMPKI-RXN)
   no enzyme is linked to this step in the database
6. ATP + dTDP => ADP + dTTP (EC 2.7.4.6; DTDPKIN-RXN)
   enzyme: dTDP kinase [Arabidopsis thaliana], encoded by AT4G09320; evidence: PMID 15465053. Note: Nucleoside diphosphate kinase (NDPK) is a ubiquitous housekeeping enzyme that catalyzes the transfer of a γ-phosphoryl group from a nucleoside triphosphate (NTP) to a nucleoside diphosphate (NDP) via a transient phosphorylation of a conserved histidine residue. While all of the eukaryotic NDPKs are homohexamers, some of the prokaryotic enzymes are homotetramers. In plants, NDPKs are involved in responses to heat stress, UV-B light signaling, growth, reactive oxygen species signaling, and phytochrome signaling. Arabidopsis thaliana expresses four NDPKs, which have been named NDPK1, NDPK2, NDPK3 and NDPK4. The main difference among the different isoforms involves their regulation. For example. NDPK2 is activated by phytochromes, while NDPK1 is not. The NDPK1, NDPK2 and NDPK3 proteins were purified and crystalized, and the crystal structures were reported.
7. H2O + CTP => H+ + phosphate + CDP (EC 3.6.1.15; RXN-12195)
   enzyme: NTPase [Pisum sativum], gene not recorded; inhibited by pyrophosphate (noncompetitive), ADP (competitive), sodium fluoride, vanadate. Note: An nucleoside-triphosphatase (NTPase) was partially purified from pea chloroplast inner membrane. In addition to ATP, the enzyme also hydrolyzed CTP and GTP. UTP was not tested as a substrate. The partially purified enzyme had no ADPase or pyrophosphatase activity. ADP was a competitive inhibitor, whereas PPi was a non-competitive inhibitor. The enzyme activity required either Mg2+ or Mn2+.
8. CDP + a reduced thioredoxin => dCDP + an oxidized thioredoxin + H2O (EC 1.17.4.1; CDPREDUCT-RXN)
   enzyme: ribonucleoside-diphosphate reductase [Arabidopsis thaliana], encoded by AT5G40942; evidence: PMID 16399800. Note: The cDNA encoding the small subunit (R2) of ribonucleotide reductase (RNR) has been identified and characterized in Arabiodpsis thaliana. The gene (At5g40942, RNR2B) belongs to a small gene family of three members which encode for the small subunit of RNR. Mutation in the RNR2B gene resulted in reduced deoxynucleoside triphosphate levels (dNTP's) and developmental defects but was not lethal which has been discussed as a consequence of the presence of two more redundant genes (RNR2A, TSO2) encoding for the small subunit or RNR.
   enzyme: CDP reductase [Arabidopsis thaliana], gene not recorded (protein ribonucleoside-pyrophosphate reductase); evidence: PMID 10542051, 17346262, 19492792, 16368684, 15158709, 7821432, 16399800. Note: General Background Ribonucleotide reductases (RNRs) catalyze the conversion of ribonucleotides to 2'-deoxyribonucleotides which are the precursors for DNA synthesis and repair. These enzymes are divided into three classes, I, II and III. Class I has been divided into classes Ia and Ib and recently class Ic was added (in ). All three classes share a conserved active site cysteine residue that is converted to a cysteinyl radical which abstracts a hydrogen atom form the ribose ring of the substrate. Classes I, II and III are distinguished by their metal and cofactor requirements and may vary in subunit composition, residues involved in catalysis, dependence on dioxygen, use of NDP and/or NTP substrates, electron source used as reductant, and number of allosteric sites. Class Ia enzymes are found in eukaryotes, eubacteria, bacteriophages and viruses (see the enzymes from humans, Arabidopsis thaliana and "E. coli). Class Ib enzymes are found in eubacteria (see ribonucleoside-diphosphate reductase 2 from E. coli). A class Ic enzyme has been identified in Chlamydia trachomatis. Class II enzymes have been found mostly in archaea and eubacteria (see the enzyme from Thermotoga maritima), although they were also reported from the eukaryotes Euglena gracilis and Dictyostelium discoideum. Class III (anaerobic, oxygen-sensitive) enzymes have been found in archaea, eubacteria and bacteriophages (see ribonucleoside-triphosphate reductase from E. coli). Reviewed in. About This Enzyme The class Ia ribonucleoside-diphosphate reductase (RDPR) from Arabidopsis thaliana catalyzes the conversion of all four ribonucleoside diphosphates to deoxyribonucleoside diphosphates. The active protein is a heterotetramer with an α2β2 structure. The large subunit is encoded by a single gene (AT2G21790) in the Arabidopsis genome, while the small subunit is encoded by three genes - AT3G23580, TSO2, and RNR2B. The cDNAs encoding both subunits of the Arabidopsis thaliana ribonucleotide reductase were isolated, and the proteins were recombinantly expressed in E. coli. The proteins formed an active holoenzyme and demonstrated ribonucleotide reductase activity [PMID 10542051]. The small subunit provides a dinuclear non-heme iron center and a stable tyrosyl radical while the large subunit provides the substrate-binding site, an activation site, and a specificity site. A mutation in the large subunit (clr8- crinkled leaves 8) causes chloroplast malformation and affects leaf development.
9. ATP + dCDP => ADP + dCTP (EC 2.7.4.6; DCDPKIN-RXN)
   enzyme: dCDP kinase [Arabidopsis thaliana], encoded by AT4G09320; evidence: PMID 15465053. Note: Nucleoside diphosphate kinase (NDPK) is a ubiquitous housekeeping enzyme that catalyzes the transfer of a γ-phosphoryl group from a nucleoside triphosphate (NTP) to a nucleoside diphosphate (NDP) via a transient phosphorylation of a conserved histidine residue. While all of the eukaryotic NDPKs are homohexamers, some of the prokaryotic enzymes are homotetramers. In plants, NDPKs are involved in responses to heat stress, UV-B light signaling, growth, reactive oxygen species signaling, and phytochrome signaling. Arabidopsis thaliana expresses four NDPKs, which have been named NDPK1, NDPK2, NDPK3 and NDPK4. The main difference among the different isoforms involves their regulation. For example. NDPK2 is activated by phytochromes, while NDPK1 is not. The NDPK1, NDPK2 and NDPK3 proteins were purified and crystalized, and the crystal structures were reported.

Genes (4): AT5G40942, AT4G09320, G-15526, DHFR-TS

Identifier: PWY-7184
Pathway class: Metabolic Clusters; Pyrimidine Deoxyribonucleotide De Novo Biosynthesis
Part of: superpathway of pyrimidine deoxyribonucleotides de novo biosynthesis; superpathway of pyrimidine deoxyribonucleotides de novo biosynthesis (E. coli)
Linked pathways: dTMP -> pyrimidine deoxyribonucleosides salvage; dUMP -> pyrimidine deoxyribonucleosides salvage
Expected taxonomic range: Archaea; Eukaryota; Bacteria
References: PMID 16669783

Summary:
General Background Pyrimidine and purine nucleoside triphosphates are the activated precursors of DNA and RNA. The pyrimidine deoxyribonucleoside triphosphates dCTP and dTTP are incorporated into DNA while the ribonucleoside triphosphates CTP and UTP are incorporated into RNA. In addition, their diphosphates form activated derivatives of other molecules, such as UDP-α-D-glucose, CMP-3-deoxy-β-D-manno-octulosonate and dTDP-α-D-fucopyranose, for use in biosynthesis of polysaccharides, glycoproteins and phospholipids [PMID 9576794, 12369616, 16024685, 16669783]. In addition to de novo biosynthesis, salvage pathways reutilize exogenous free bases and nucleosides and some of the resulting pyrimidine nucleotides can enter the de novo biosynthesis pathways (see pyrimidine ribonucleosides salvage I, pyrimidine nucleobases salvage I and pyrimidine deoxyribonucleosides salvage). The de novo biosynthetic pathways consume relatively large amounts of high energy phosphate and reducing power, and thus organisms prefer to use salvage pathways when possible. However, the de novo biosynthetic pathways are necessary when exogenous precursors are limiting. In order to conserve resources, the de novo pathways are regulated both by allosteric enzymes and at the gene expression level. These essential, evolutionarily conserved biosynthetic and salvage pathways are found in both prokaryotes and eukaryotes. About This Pathway The pathway shown here illustrates the most common route in which pyrimidine ribonucleotides (CDP and UDP) are converted to their corresponding deoxyribonucleotides, and the DNA-specific thymine deoxyribonucleoside triphosphate dTTP is formed. It is found in archaea, bacteria, fungi, plants and animals. Deoxyribonucleotides are synthesized by reduction of ribonucleotides at the C2' position, which in this pathway is catalyzed by the rate-limiting enzyme EC 1.17.4.1, ribonucleoside-diphosphate reductase. Since this enzyme, which plays a central role in DNA replication and repair, can only perform the reduction of nucleoside-diphosphates, the conversion of the product of de novo biosynthesis, UMP, to a deoxyuridine form requires phosphorylation to UDP followed by reduction to dUDP. Likewise, reduction of the first cytidine-nucleotide that is formed de novo, CTP, to a deoxycytidine form requires dephosphorylation to CDP followed by reduction to dCDP. Formation of the DNA-specific end product dTTP requires reductive methylation of dUMP to dTMP by 5,10-methylenetetrahydropteroyl mono-L-glutamate catalyzed by thymidylate synthase, EC 2.1.1.45 (some organisms have an alternative enzyme, as described in pyrimidine deoxyribonucleotides de novo biosynthesis III). The enzyme only accepts the mono-phosphorylated form dUMP. Thus, the first deoxyuridine nucleotide that is formed, dUDP, needs to be converted to the monophosphate form before it can be reduced/methylated. This is achieved in two steps - phosphorylation to dUTP, followed by the removal of a diphosphate group, resulting in dUMP. Once dTMP is formed, two phosphorylations follow to form dTTP. The first step is catalyzed by the highly specific thymidylate kinase, while the second step is catalyzed by the broad substrate range enzyme nucleoside diphosphate kinase. In organisms that contain the enzyme dCTP deaminase (EC 3.5.4.13"), a second route forms dUMP from dCDP (see pyrimidine deoxyribonucleotides de novo biosynthesis II).
